tpbga (ZFIN:ZDB-GENE-030827-4)
Organism: Danio rerio
Type: Gene Ontology causal activity model

Annotated activities:
- tpbg1b acts causally upstream of or within negative regulation of canonical Wnt signaling pathway (part of anterior/posterior pattern specification (input neural plate)) [genetic interaction, mutant phenotype: PMID 22100263]
- tpbg1b acts causally upstream of or within convergent extension involved in axis elongation [genetic interaction: PMID 22100263]
- tpbg1b acts causally upstream of or within negative regulation of Wnt signaling pathway (part of dorsal/ventral axis specification) [genetic interaction, mutant phenotype: PMID 22100263]
- tpbg1b acts causally upstream of or within negative regulation of canonical Wnt signaling pathway [mutant phenotype: PMID 22100263]
- tpbg1b acts causally upstream of or within positive regulation of non-canonical Wnt signaling pathway [mutant phenotype: PMID 22100263]
Other statements:
- tpbg1b (located in plasma membrane) [direct assay: PMID 22100263]